Clk2 (CDC-like kinase 2)
Mus musculus, PhosphoSitePlus kinase-substrate dataset

Notation: residue and position, then seven residues on each side, with modifiable residues in lower case

Substrates (1):
- Ppp2r5b (protein phosphatase 2, regulatory subunit B', beta): S32 PDKVDGFsRRsLRRA (in vivo and in vitro, human kinase); S48 PRRsHsssQFRyQSN (in vivo and in vitro, human kinase); S46 ARPRRsHsssQFRyQ (in vivo and in vitro, human kinase); S44 RRARPRRsHsssQFR (in vivo and in vitro, human kinase); S47 RPRRsHsssQFRyQS (in vivo and in vitro, human kinase); S35 VDGFsRRsLRRARPR (in vivo and in vitro, human kinase)
